Relations of Homo sapiens PADI2 in Comparative Toxicogenomics Database, through Pathway Commons
This database curates links between chemicals and genes. Its gene-to-gene pairs are inferred by rule, often only because both genes are linked to the same chemical, so the cited papers may not show a direct effect.

PADI2 has its expression controlled by NOG [PMID 27188386]; PPARA [PMID 19710929]; TGFB1 [PMID 30165855].
PADI2 has its state changed by AQP7 [PMID 11972053, 32406909]; AQP9 [PMID 11972053, 19341753, 32406909]; AS3MT [PMID 28537708, 32406909]; CTSL [PMID 23968587, 32406909]; GSTO1 [PMID 16930657, 32406909]; PNP [PMID 12928150, 19248796, 32406909]; SLCO1B1 [PMID 16479312, 32406909].
PADI2 is affected by 17beta-estradiol [PMID 15289156, 19484750, 21185374, 26879975, 30165855, 31614463]; Licochalcone B [PMID 33647349]; N(alpha)-methyl-L-tryptophan [PMID 31054353]; N-methyl-4-phenylpyridinium [PMID 24810058]; O-methyleugenol [PMID 32234424]; S-(1,2-dichlorovinyl)-L-cysteine [PMID 35811015]; aflatoxin B1 [PMID 27153756]; aldehyde [PMID 25014914]; all-trans-retinoic acid [PMID 15894607, 33167477]; aristolochic acid A [PMID 33212167]; arsenite(3-) [PMID 32406909]; benzo[a]pyrene [PMID 27901495, 30157460, 32234424]; butanal [PMID 26079696]; crocidolite asbestos [PMID 29523930]; dioxygen [PMID 26516004]; dorsomorphin [PMID 27188386]; fonofos [PMID 22847954]; formaldehyde [PMID 28937961]; hydrogen peroxide [PMID 32949572]; lead(0) [PMID 28903495]; lipopolysaccharide [PMID 35811015]; mono(2-ethylhexyl) phthalate [PMID 36695872]; nickel atom [PMID 25583101]; paclitaxel [PMID 15907983]; parathion [PMID 22847954].
PADI2 is affected by pentanal [PMID 26079696]; pirinixic acid [PMID 19710929]; potassium chromate [PMID 22714537]; propanal [PMID 26079696]; silicon dioxide [PMID 25895662]; sodium arsenite [PMID 34032870]; terbufos [PMID 22847954]; trichostatin A [PMID 15901671, 24935251, 26272509, 27188386]; valproic acid [PMID 15901671, 21427059, 23179753, 26272509, 27188386, 29154799].
PADI2 is in a complex with G3BP1.